# ydiF, putative acetyl-CoA:acetoacetyl-CoA transferase: alpha subunit/beta subunit (Escherichia coli K-12)

Lipid-related gene in the LIPID MAPS Proteome Database (LMP007665). Gene ID 946211. UniProt P37766.

Synonyms: ECK1692; JW1684
Summary: Family I CoA transferase. [More information is available at EcoGene: EG12432]. Based on sequence similarity, YdiF is predicted to be an acetate CoA-transferase . [More information is available at EcoCyc: EG12432].
Catalytic Activity: Acyl-CoA + acetate = a fatty acid anion + acetyl-CoA.
Function: CoA transferase having broad substrate specificity for short-chain acyl-CoA thioesters with the activity decreasing when the length of the carboxylic acid chain exceeds four carbons. May play a role in short-chain fatty acid metabolism in E.coli (By similarity). {ECO:0000250}.
Similarity: Belongs to the 3-oxoacid CoA-transferase family. {ECO:0000305}.
Subunit: Homotetramer; dimer of dimers. {ECO:0000250}.
GO function: acetate CoA-transferase activity (ISS)
GO process: ketone body catabolic process (IEA); protein homotetramerization (ISS); short-chain fatty acid metabolic process (ISS)
Domains: 3-oxoacid_CoA-transferase; Coenzyme A transferase family I